Ortholog: vacuolar protein sorting-associated protein 51
KEGG ortholog K20297
Symbol: VPS51

## Functional classification
  KEGG Orthology (KO) > Brite Hierarchies > Protein families: genetic information processing > Membrane trafficking
  Membrane trafficking > Endosome - Golgi transport > Tethering complex > GARP complex

## Genes in model organisms
  Saccharomyces cerevisiae (budding yeast): VPS51

## References
  Frohlich F et al. The GARP complex is required for cellular sphingolipid homeostasis. Elife 4:e08712 (2015) PMID:26357016
